Pathway figure: Some factors are conducive to increasing the abundance of R
Paper: Roseburia intestinalis: A possible target for vascular calcification. Xinyun Pan, et al. Heliyon. 2024 Nov 15;10(21). PMC11550659, F2

Caption: Some factors are conducive to increasing the abundance of R.intestinalis to increase butyrate. Diet, exercise, prebiotics, probiotics, medication and FMT may increase the abundance of R. intestinalis to increase butyrate. Butyrate inhibits a series of inflammatory reactions mediated by the NF-κB signaling pathway. Then, it inhibits vascular calcification by increasing insulin and inhibiting glucagon secretion to inhibit the content of ACEs, improving the intestinal barrier to inhibit the content of LPS, and promoting the ketogenic effect to increase the content of BHB in the blood
